EC 4.99.1.6: indoleacetaldoxime dehydratase (BRENDA)
Reaction: (indol-3-yl)acetaldehyde oxime = (indol-3-yl)acetonitrile + H2O
Class: Lyases > Other lyases > Sole sub-subclass for lyases that do not belong in the other subclasses
Synonyms: dehydratase, indoleacetaldoxime, EC 4.2.1.29, IAD, indoleacetaldoxime hydro-lyase, indolyl-3-acetaldoxime dehydratase, protein SS1G-01653